3-hydroxy-N(6),N(6),N(6)-trimethyl-L-lysine (Homo sapiens): relations recorded in Recon X
These relations were computed from reaction records, so a cited paper may support only one of the underlying steps.

3-hydroxy-N(6),N(6),N(6)-trimethyl-L-lysine is produced from 2-oxoglutarate(2-) [PMID 627563, 11431483, 11802770]; N(6),N(6),N(6)-trimethyl-L-lysine [PMID 627563, 11431483, 11802770].
3-hydroxy-N(6),N(6),N(6)-trimethyl-L-lysine is used to produce 4-trimethylammoniobutanal [PMID 627563]; glycine [PMID 627563].